Pathway: pentose and glucuronate interconversion
Organism: Lactococcus lactis subsp. lactis (strain IL1403) (Streptococcus lactis)

Class: Carbohydrate metabolism

Member: Uronate isomerase, gene uxaC (LL1628), UniProt Q9CF53, EC 5.3.1.12
  D-glucuronate = D-fructuronate [RHEA:13049]
  aldehydo-D-galacturonate = keto-D-tagaturonate [RHEA:27702]
  Evidence for the pathway: by sequence model
Member: Mannonate dehydratase, gene uxuA (LL1631), UniProt Q9CF50, EC 4.2.1.8
  D-mannonate = 2-dehydro-3-deoxy-D-gluconate + H2O [RHEA:20097]
  Cofactors: Fe(2+), Mn(2+)
  Function: Catalyzes the dehydration of D-mannonate.
  Evidence for the pathway: by sequence model
